thiamine(1+) triphosphate(4-) (Homo sapiens): relations recorded in Recon X
The pairs below are inferred automatically from reactions and complexes. Any citations are for those, not for the pair itself.

thiamine(1+) triphosphate(4-) is produced from thiamine(1+) diphosphate(1-) [PMID 8522961].
thiamine(1+) triphosphate(4-) is used to produce thiamine(1+) diphosphate(1-) [PMID 8522961, 15109578].